Activation of TRPC6 by AngⅡ Induces Podocyte Injury and Participates in Proteinuria of Nephrotic Syndrome
Activation of TRPC6 by AngⅡ Induces Podocyte Injury and Participates in Proteinuria of Nephrotic Syndrome. Ye Feng, et al. Front Pharmacol. 2022;13:915153. PMC9382118, F8

A working model for losartan and transient receptor potential cation channel 6 (TRPC6) antagonist SAR mitigating the NS-elicited podocyte injury via targeting the AngⅡ-controlled TRPC6 cellular calcium influx defense pathway. The TRPC6-dictated regulation of Ca2+ plays a key role in governing the injury response at a delayed/late phase. AngⅡ can catalyze TRPC6 activation. NS insults are capable of eliciting AngⅡ hyperactivity. This enhances AngⅡ-mediated TRPC6 activation, leading to CaN and apoptosis signal expression and actin cytoskeleton molecular degradation that results in podocyte injury, aggravating proteinuria. Losartan can directly inhibit AngⅡ activity, as well as SAR, inhibit TRPC6 activity, and thereby suppress TRPC6-mediated calcium influx at the same effect, mitigate the expression export of CaN and apoptosis signal, increase actin cytoskeleton molecular accumulation, and ultimately attenuate podocyte injury and proteinuria. CaN, calcineurin.
